Protein-Tyrosines (cpd27957) in ModelSEED biochemistry

formula C9H10NO2R2, charge 1; SMILES *[NH2+][C@@H](Cc1ccc(O)cc1)C(*)=O

Synonyms: a [protein]-L-tyrosine; a protein tyrosine; protein tyrosine

MetaCyc Protein-Tyrosines

Formed in:
- H2O + Protein-tyrosine-phosphates <=> Phosphate + Protein-Tyrosines (rxn20623, EC 3.1.3.48)
Consumed in:
- ATP + Protein-Tyrosines <=> ADP + H+ + Protein-tyrosine-phosphates (rxn17679, EC 2.7.10.1, 2.7.10.2)
- 3-phosphoadenylylsulfate + Protein-Tyrosines <=> Adenosine 3-5-bisphosphate + H+ + Protein-tyrosine-O-sulfates (rxn20624, EC 2.8.2.20)
- 2 O2 + Donor-H2 + Protein-Tyrosines <=> 2 H2O + H+ + Acceptor + 6-hydroxydopa quinone (rxn40503)
- PROT-CYS + Protein-Tyrosines <=> 3 H+ + copper-complexed cysteinyltyrosyl radical (rxn41074)
- 2 O2 + Protein-Tyrosines <=> H2O2 + H+ + 6-hydroxydopa quinone (rxn57212)
- ATP + Protein-Tyrosines <=> PPi + Glutamine-synthetase-adenylyl-Tyr (rxn57497)